TRIB2 (tribbles homolog 2 (Drosophila))
Signalling relations curated in SPIKE. Organism: Homo sapiens.

Upstream: CREB1 activates (+) TRIB2 by transcription regulation. CREB1 TF target genes [Sherman 2010, PMID 20864035]
Interacts with: CPT1B (IP) [PMID 16713569]; EIF4A2 (IP) [PMID 16713569]; WRN (IP) [PMID 16713569]; UBQLN4 (IP) [PMID 16713569]